# plsY (Glycerol-3-phosphate acyltransferase, P0A4Q0), Streptococcus pneumoniae R6

Lipid metabolism enzyme curated in SwissLipids (SLP:000001798). Curated reactions: 1.

- 1 hexadecanoyl phosphate + 1 sn-glycerol 3-phosphate => 1 1-hexadecanoyl-sn-glycero-3-phosphate + 1 phosphate [RHEA:54969]